A compound

[Properties]
- Formula: C21H20O11
- Exact mass: 448.1006
- Mol weight: 448.38

[Classification]
- Lipids > PK  Polyketides > PK12 Flavonoids > PK1211 Flavones and Flavonols
- Phytochemical compounds > Flavonoids > Flavonoids > Flavones
- Glycosides > C-glycosides
- Dietary phytochemicals [br08012.html] > Flavonoids

Name of this compound: Orientin
KEGG compound C10114
Also called: Luteolin 8-C-glucoside

[Cross-references]
- CAS: 28608-75-5
- PubChem: 12300
- LIPIDMAPS: LMPK12110470
- KNApSAcK: C00001078
- PDB-CCD: USE[PDBj]
- NIKKAJI: J17.734B
